Class: enzyme

Ligands:
- β-secretase inhibitor IV (inhibitor, inhibition; pKi 6.6; human; PMID 17432843)
- AM-6494 (inhibitor, inhibition; pIC50 9.4; mouse; PMID 31589043)
- AM-6494 (inhibitor, inhibition; pIC50 9.2; rat; PMID 31589043)
- AM-6494 (inhibitor, inhibition; pIC50 9.4; human; PMID 31589043)
- AMG-8718 (inhibitor, inhibition, selective; pIC50 9.1; human; PMID 25363711)
- AZ-4217 (inhibitor, competitive, selective; pKi 8.7; human; PMID 23761903)
- AZ3971 (inhibitor, competitive, selective; pIC50 7.5; human)
- AZD3839 (inhibitor, competitive, selective; pKi 7.6; human; PMID 23048024)
- FAH65E(-) (inhibitor, inhibition; pIC50 8.3; human; PMID 40399225)
- JNJ-67569762 (inhibitor, inhibition; pIC50 8.6; human; PMID 34553934)
- LY2811376 (inhibitor, competitive, selective; pIC50 6.6; human; PMID 22090477)
- LY2886721 (inhibitor, competitive, selective; pIC50 7.7; human)
- LY3202626 (inhibitor, inhibition; pIC50 6.2; human; PMID 34081466)
- NB-360 (inhibitor, inhibition, family selective; pIC50 8.3; human; PMID 26336937)
- PF-06684511 (inhibitor, inhibition, selective; pIC50 9.1; human; PMID 29356535)
- PF-06751979 (inhibitor, inhibition, selective; pIC50 8.1; human; PMID 29613789)
- RO5508887 (inhibitor, inhibition, family selective; pIC50 7.5; human; PMID 25164658)
- TAK-070 (inhibitor, non-competitive, selective; pKi 4.7; human; PMID 20720123)
- atabecestat (inhibitor, inhibition, selective; pIC50 8.0; human)
- atabecestat (inhibitor, inhibition; pKi 9.1; human; PMID 34553947)
- compound 11d  [PMID: 23981898] (inhibitor, competitive, selective; pIC50 8.4; human; PMID 23981898)
- compound 13 [PMID: 23412139] (inhibitor, inhibition, selective; pKi 8.1; human; PMID 23412139)
- compound 15 [PMID: 25699151] (inhibitor, inhibition, selective; pIC50 9.5; human; PMID 25699151)
- compound 16 [PMID: 23412139] (inhibitor, competitive, selective; pKi 8.8; human; PMID 23412139)
- compound 2 [PMID: 22911925] (inhibitor, competitive; pIC50 8.3; human; PMID 22911925)
- compound 3l [PMID: 30637955] (inhibitor, inhibition; pKi 6.1; human; PMID 30637955)
- compound 6 [PMID: 34553947] (inhibitor, inhibition, selective; pKi 9.9; human; PMID 34553947)
- compound 9 [PMID: 26937601] (inhibitor, inhibition; pKi 8.3; human; PMID 26937601)
- compound J [PMID: 21907142] (inhibitor, inhibition, selective; pIC50 7.7; human; PMID 21907142)
- convolidine (inhibitor, inhibition; pIC50 6.3; human; PMID 40208466)
- elenbecestat (inhibitor, inhibition, selective; pIC50 8.1; human)
- example 2 [WO2013004676] (inhibitor, inhibition, selective; pIC50 7.6; human; PMID 24900681)
- lanabecestat (inhibitor, competitive, selective; pIC50 8.7; human; PMID 24900397)
- oxazine 89 (inhibitor, competitive, selective; pIC50 7.9; human; PMID 23590342)
- umibecestat (inhibitor, inhibition; pIC50 8.0; human; PMID 34648711)
- verubecestat (inhibitor, competitive, non-selective; pKi 8.8; human)
- verubecestat (inhibitor, competitive, non-selective; pKi 9.5; human; PMID 34553947)

Target: beta-secretase 1
Family: A1: Pepsin
Genes: human BACE1; mouse Bace1; rat Bace1